Organism: Pyrobaculum aerophilum (strain ATCC 51768 / DSM 7523 / JCM 9630 / CIP 104966 / NBRC 100827 / IM2)

Sub-pathway: L-leucine from 3-methyl-2-oxobutanoate
Step 1 of 4: Probable 2-isopropylmalate synthase, gene leuA (PAE1993), UniProt Q8ZW35, EC 2.3.3.13
  3-methyl-2-oxobutanoate + acetyl-CoA + H2O = (2S)-2-isopropylmalate + CoA + H(+) [RHEA:21524]
  Cofactors: a divalent metal cation
  Function: Catalyzes the condensation of the acetyl group of acetyl-CoA with 3-methyl-2-oxobutanoate (2-oxoisovalerate) to form 3-carboxy-3-hydroxy-4-methylpentanoate (2-isopropylmalate).
Step 2 of 4: 3-isopropylmalate dehydratase large subunit, gene leuC (PAE1984), UniProt Q8ZW41, EC 4.2.1.33
  (2R,3S)-3-isopropylmalate = (2S)-2-isopropylmalate [RHEA:32287]
  Cofactors: [4Fe-4S] cluster
  Function: Catalyzes the isomerization between 2-isopropylmalate and 3-isopropylmalate, via the formation of 2-isopropylmaleate.
  Evidence for the pathway: by sequence model
Step 2 of 4: 3-isopropylmalate dehydratase small subunit, gene leuD (PAE1991), UniProt Q8ZW36, EC 4.2.1.33
  (2R,3S)-3-isopropylmalate = (2S)-2-isopropylmalate [RHEA:32287]

Pathway: L-leucine biosynthesis (amino-acid biosynthesis) in Pyrobaculum aerophilum (strain ATCC 51768 / DSM 7523 / JCM 9630 / CIP 104966 / NBRC 100827 / IM2).
